Regulon: HomR regulon
Organism: Streptococcus mutans UA159
Source: RegPrecise 3
Regulator type: Transcription factor
Regulation mode: activator
Size: 10 genes in 4 operons
Method: comparative genomics reconstruction; positions are relative to the first gene's start codon
Biological process: Methionine metabolism; Cysteine metabolism
Effector: O-acetyl-L-serine
Regulator family: LysR
Regulator locus tag: SMU.930c
Regulog: HomR - Streptococcaceae

Regulated operons:
- metE-metH. Site: GTTATAGATGAAAACTATAAC at -188 (score 5.4). Genes: metE (SMU.873): 5-methyltetrahydropteroyltriglutamate--homocysteine methyltransferase (EC 2.1.1.14); metH (SMU.874): 5,10-methylenetetrahydrofolate reductase (EC 1.5.1.20).
- tcyD-tcyE-tcyF-tcyG-tcyH. Sites: GTGATAACTTTTTCTTATGGC at -168 (score 5.2); GTCATAAATAAAATTTATAGC at -103 (score 6.1). Genes: tcyD (SMU.932): Predicted uroporphyrinogen-III decarboxylase; tcyE (SMU.933): Predicted cysteine ABC transporter, substrate-binding protein; tcyF (SMU.934): Predicted cysteine ABC transporter, permease protein 1; tcyG (SMU.935): Predicted cysteine ABC transporter, permease protein 2; tcyH (SMU.936): Predicted cysteine ABC transporter, ATP-binding protein.
- GALLO_1277. Sites: GCTATAAATTTTATTTATGAC at -175 (score 6.1); GCCATAAGAAAAAGTTATCAC at -110 (score 5.2). Genes: GALLO_1277 (SMU.930c): Homocysteine biosynthesis transcriptional regulator HomR, LysR family.
- metB-metC. Site: CTTATAGTTTCTTTTTATAGC at -110 (score 4.9). Genes: metB (SMU.1675): Cystathionine gamma-synthase (EC 2.5.1.48); metC (SMU.1674): L-cysteine desulfhydrase.
